# NorR regulon

Organism: Enterobacter sp. 638
Source: RegPrecise 3
Regulator type: Transcription factor
Regulation mode: activator (repressor)
Size: 3 genes in 2 operons
Method: comparative genomics reconstruction; positions are relative to the first gene's start codon

Regulated operons:
Operon norR
  Sites: GGTAGTCAAAGTGACTATC at 6 (score 4.6); TACTGTCAATATGACAACA at 30 (score 5.7); CATTGTCAAAATGACAGCG at 51 (score 5.6)
  norR (Ent638_3181): anaerobic nitric oxide reductase transcription regulator, Fis family
Operon norV-norW
  Sites: CGCTGTCATTTTGACAATG at -178 (score 5.8); TGTTGTCATATTGACAGTA at -157 (score 5.4); GATAGTCACTTTGACTACC at -133 (score 4.6)
  norV (Ent638_3182): Anaerobic nitric oxide reductase flavorubredoxin
  norW (Ent638_3183): Nitric oxide reductase FlRd-NAD(+) reductase (EC 1.18.1.-)

Biological process: Nitrosative stress response
Effector: Nitric oxide
Regulator family: Fis
Regulator locus tag: Ent638_3181
Regulog: NorR - Enterobacteriales
